Activated BMP/TGF-beta pathway leads to increased，Vascular endothelial dysfunction
Key event relationship 3021, AOP-Wiki
Upstream event: Activated BMP/TGF-beta pathway
Downstream event: increased，Vascular endothelial dysfunction

Part of:
- The AOP framework on ROS-mediated oxidative stress induced vascular disrupting effects (AOP 511)